Automatic matches of the figure's words to Homo sapiens gene names (unchecked): IL16, IFNG, IDO2, QPRT, ACMSD
Automatic matches of the figure's words to Mus musculus gene names (unchecked): Il16, Ifng, Ifna, Ido2, Qprt, Acmsd

Caption: The Kynurenine Pathway of Tryptophan Metabolism. The schematic provides a comprehensive overview of the KP metabolism with metabolic breakdown products produced by oxidative and reductive actions of associated enzymes. Regulation by cytokines, damage and pathogen associated molecular patterns on KP enzymes are denoted with ‘+’ or ‘–’ in the figure [,,,,,,].
Paper: Neuroinflammation and the Kynurenine Pathway in CNS Disease: Molecular Mechanisms and Therapeutic Implications. Mustafa N. Mithaiwala, et al. Cells. 2021 Jun;10(6):1548. PMC8235708, F1
Pathway figure: Neuroinflammation and the Kynurenine Pathway in CNS Disease: Molecular Mechanisms and Therapeutic Implications
